Pathway figure: The metabolic networks of Cs (A) and Sh (B) varieties built based on Spearman’s rank correlation
Paper: Metabolic and Physiological Responses of Shiraz and Cabernet Sauvignon (Vitis vinifera L.) to Near Optimal Temperatures of 25 and 35 °C. Uri Hochberg, et al. Int J Mol Sci. 2015 Oct;16(10):24276-24294. PMC4632749, F3

Caption: The metabolic networks of Cs (A) and Sh (B) varieties built based on Spearman’s rank correlation. Each node represents a metabolite, each edge—significant correlation between pairs of metabolites, unique for each variety. The size of nodes represent nodal degree from 1—the smallest to 11 (A) or 12 (B)—the largest. The color code of the nodes represent the metabolic pathway affiliation: amino acid metabolism (blue), glycolysis (navy), TCA cycle (light green), non-glycolytic sugars (dark green), flavonoids pathways (purple) and carboxylic acids (orange).
